nitroarene dioxygenase
Rhea reaction RHEA:46508

Enzyme classification: EC 1.14.12.23, nitroarene dioxygenase
Equation: nitrobenzene + NADH + O2 = catechol + nitrite + NAD(+)
Left side:
- nitrobenzene: CHEBI:27798; formula C6H5NO2, charge 0; SMILES O=[N+]([O-])c1ccccc1
- NADH [NADH(2−)]: CHEBI:57945; formula C21H27N7O14P2, charge -2; SMILES NC(=O)C1=CN([C@@H]2O[C@H](COP(=O)([O-])OP(=O)([O-])OC[C@H]3O[C@@H](n4cnc5c(N)ncnc54)[C@H](O)[C@@H]3O)[C@@H](O)[C@H]2O)C=CC1
- O2 [dioxygen]: CHEBI:15379; formula O2, charge 0; SMILES O=O
Right side:
- catechol: CHEBI:18135; formula C6H6O2, charge 0; SMILES Oc1ccccc1O
- nitrite: CHEBI:16301; formula NO2, charge -1; SMILES O=N[O-]
- NAD(+) [NAD(1−)]: CHEBI:57540; formula C21H26N7O14P2, charge -1; SMILES NC(=O)c1ccc[n+]([C@@H]2O[C@H](COP(=O)([O-])OP(=O)([O-])OC[C@H]3O[C@@H](n4cnc5c(N)ncnc54)[C@H](O)[C@@H]3O)[C@@H](O)[C@H]2O)c1
Reaction SMILES (left to right): O=[N+]([O-])C1=CC=CC=C1.NC(=O)C1=CN([C@@H]2O[C@H](COP(=O)([O-])OP(=O)([O-])OC[C@H]3O[C@@H](N4C=NC5=C4N=CN=C5N)[C@H](O)[C@@H]3O)[C@@H](O)[C@H]2O)C=CC1.O=O>>OC1=C(O)C=CC=C1.O=N[O-].NC(=O)C1=CC=C[N+]([C@@H]2O[C@H](COP(=O)([O-])OP(=O)([O-])OC[C@H]3O[C@@H](N4C=NC5=C4N=CN=C5N)[C@H](O)[C@@H]3O)[C@@H](O)[C@H]2O)=C1
Status: approved, chemically balanced.
Cross-references: MetaCyc RXN-3661; KEGG R07706

Literature: PMID:24491551, PMID:11823201, PMID:9495758, PMID:21602392
